Pathway figure: Qualitative predictions of consequences of gene knockdown
Paper: A U-system approach for predicting metabolic behaviors and responses based on an alleged metabolic reaction network. Kansuporn Sriyudthsak, et al. BMC Syst Biol. 2014;8(Suppl 5):S4-S4. PMC4305983, F8

Caption: Qualitative predictions of consequences of gene knockdown. The simplified aspartate-family biosynthesis pathway enlarged from Figure 4. Metabolites (AdoMet, S-adenosyl-methionine; Ala, alanine; Arg, arginine; Asn, asparagine; Asp, aspartate; AspSA, aspartate-semialdehyde; Cit, citrate; CisAc, cis-aconitate; Cys, cysteine; CysTA, cystathionine; DHDP, dihydrodipicolinate; Fum, fumalate; Gln, glutamine; Glu, glutamate; Gly, glycine; G6P, glucose-6-phosphate; Hcys, homocysteine; HSer, homoserine; His, histidine; Ile, iso-leucine; IsoCit, iso-citrate; α-KG, α-ketoglutarate; Leu, leucine; Lys, lysine; Mal, malate; Met, methionine; OAc, oxaloacetate; OPH, O-phosphohomoserine; Orn, ornitine; Phe, phenylalanine; Pro, proline; Pyr, pyruvate; Ser, serine; Suc, succinate; SucCoA, succinyl CoA; Thr, threonine; Trp, tryptophan; Tyr, tyrosine; Val, valine) are represented in black letters whereas the knocked-down gene (mto2, MTO2 encoding threonine synthase) is represented in green letters. Two squares boxes indicate the comparisons between experimental results (the former) and in silico prediction (the latter).
